fibroblast growth factor 1 (FGF1)
Organism: Homo sapiens

Receptors in cell-cell communication lists:
1. FGFR1-4: listed by Kirouac 2010